penicillin amidase (peptidase C59 family) (EC 3.5.1.11): catalytic mechanism

Penicillin V acylase (PVA), isolated from Bacillus sphaericus, catalyses the hydrolysis of penicillin V to 6-aminopenicillanic acid (6-APA) and phenoxyacetic acid. This reaction is commercially important because 6-APA is used in the synthesis of semi-synthetic penicillins. The enzyme undergoes post-translational autocatalytic self-cleavage to produce the mature enzyme. A tripeptide of Met-Leu-Gly is removed to expose the catalytic N-terminal cysteine residue. PVA belongs to the N-terminal nucleophile (Ntn) superfamily.
Reference protein: Penicillin V acylase,  (P12256) of Lysinibacillus sphaericus (Bacillus sphaericus)
Reaction: phenoxymethylpenicillin (CHEBI:27446) + water (CHEBI:15377) => phenoxyacetic acid (CHEBI:8075) + 6-aminopenicillanic acid (CHEBI:16705)

Catalytic residues:
- Tyr85 (Tyr82 in PDB 3pva chain A, CATH 3.60.60.10), main-N: electrostatic stabiliser, hydrogen bond donor
- Cys4 (Cys1 in PDB 3pva chain A, CATH 3.60.60.10), N-term: hydrogen bond acceptor, hydrogen bond donor, proton acceptor, proton donor
- Arg231 (Arg228 in PDB 3pva chain A, CATH 3.60.60.10): activator, hydrogen bond donor, increase acidity, increase basicity, repulsive charge-charge interaction
- Cys4 (Cys1 in PDB 3pva chain A, CATH 3.60.60.10): covalently attached, nucleofuge, nucleophile, proton acceptor, proton donor
- Asn178 (Asn175 in PDB 3pva chain A, CATH 3.60.60.10): electrostatic stabiliser, hydrogen bond donor

Mechanism proposal 1 (rating 3 of 3): The alpha-amine of Cys1 deprotonates the thiol group of the residue. The resulting thiolate attacks the amide carbon of penicillin V, forming a tetrahedral intermediate that can be stabilised by the oxyanion hole (Asn175 and Tyr82). The intermediate collapses and eliminates 6-APA, which is protonated by the Cys1 amine, possibly via water. The alpha-amine then deprotonates water, which acts as the nucleophile for attack on the thiol ester carbon of the intermediate. The resulting tetrahedral intermediate, which is again stabilised by the oxyanion hole, collapses and eliminates the Cys1 thiolate, which is protonated by the alpha-amine.
Step 1. The alpha-amine of Cys1 deprotonates the thiol group. The resulting thiolate is the nucleophile for attack on the carbonyl carbon. The tetrahedral intermediate is stabilised by the oxyanion hole.
Step 2. The tetrahedral intermediate collapses and eliminates 6-aminopenicillanate, with proton transfer from the alpha amine to the leaving group. Proton transfer between the alpha-amine and the amine leaving group may be mediated by water.
Step 3. The alpha amine deprotonates water, which then acts as the nucleophile for attack on the carbonyl carbon. The tetrahedral intermediate is stabilised by the oxyanion hole.
Step 4. The tetrahedral intermediate collapses and eliminates Cys1 phenoxyacetate. The Cys1 thiolate is protonated by the alpha amine.
Chemical components: bimolecular nucleophilic addition, enzyme-substrate complex formation, intermediate terminated, overall product formed, native state of enzyme regenerated, hydrolysis, enzyme-substrate complex cleavage, unimolecular elimination by the conjugate base, intermediate collapse, overall reactant used, intermediate formation, proton transfer
References: The kinetics of acylation and deacylation of penicillin acylase from Escherichia coli ATCC 11105: evidence for lowered pKa values of groups near the catalytic centre (PMID:9931321); Crystal structures of penicillin acylase enzyme-substrate complexes: structural insights into the catalytic mechanism 1 1Edited by K. Nagai (PMID:11601852); Penicillin acylase has a single-amino-acid catalytic centre (PMID:7816145); A protein catalytic framework with an N-terminal nucleophile is capable of self-activation (PMID:7477383); Cloning, purification, crystallization and preliminary structural studies of penicillin V acylase fromBacillus subtilis (PMID:16511127); Penicillin V acylase crystal structure reveals new Ntn-hydrolase family members. (PMID:10331865); Penicillin acylases revisited: importance beyond their industrial utility. (PMID:25430891)
